vascular endothelial growth factor B (VEGFB)
Organism: Homo sapiens

Receptors in cell-cell communication lists:
1. FLT1 (Vascular endothelial growth factor receptor 1): listed by Kirouac 2010